Pathway figure: Roles of signal transducer and activator of transcription factor 3 in tumor angiogenesis
Paper: The roles of signal transducer and activator of transcription factor 3 in tumor angiogenesis. Peng Gao, et al. Oncotarget. 2017 Sep 15;8(40):69139-69161. PMC5620326, Figure 4
Automatic matches of the figure's words to Homo sapiens gene names (unchecked): NOX4, STAT3, RAC1, BCL3, ICAM1

Caption: Hypoxia activates STAT3 in both tumor cells and ECs. Under hypoxic conditions, the STAT3/HIF-1α pathway promotes angiogenesis. Crosstalks between ECs and cancer cells also involve in angiogenesis. (ICAM-1, intercellular cell adhesion molecule-1; mTORC1, mammalian target of rapamycin complex 1; Nox4, nicotinamide adenine dinucleotide phosphate oxidase 4; PDGF-B, Platelet-derived growth factor-B; PKR, RNA-dependent protein kinase R; Pyk2, proline-rich tyrosine kinase 2; ROS, reactive oxygen species; Sp1, specificity protein 1).
